RHEA:66984: 3-methylbutanoyl-CoA + H2O = 3-methylbutanoate + CoA + H(+)

Participants:
- 3-methylbutanoyl-CoA [isovaleryl-CoA(4−)]: CHEBI:57345; formula C26H40N7O17P3S, charge -4; SMILES CC(C)CC(=O)SCCNC(=O)CCNC(=O)[C@H](O)C(C)(C)COP(=O)([O-])OP(=O)([O-])OC[C@H]1O[C@@H](n2cnc3c(N)ncnc32)[C@H](O)[C@@H]1OP(=O)([O-])[O-]
- H2O [water]: CHEBI:15377; formula H2O, charge 0; SMILES O
- 3-methylbutanoate [isovalerate]: CHEBI:48942; formula C5H9O2, charge -1; SMILES CC(C)CC(=O)[O-]
- CoA [coenzyme A(4−)]: CHEBI:57287; formula C21H32N7O16P3S, charge -4; SMILES CC(C)(COP(=O)([O-])OP(=O)([O-])OC[C@H]1O[C@@H](n2cnc3c(N)ncnc32)[C@H](O)[C@@H]1OP(=O)([O-])[O-])[C@@H](O)C(=O)NCCC(=O)NCCS
- H(+) [hydron]: CHEBI:15378; formula H, charge 1; SMILES [H+]
Reaction SMILES (left to right): CC(C)CC(=O)SCCNC(=O)CCNC(=O)[C@H](O)C(C)(C)COP(=O)([O-])OP(=O)([O-])OC[C@H]1O[C@@H](N2C=NC3=C2N=CN=C3N)[C@H](O)[C@@H]1OP(=O)([O-])[O-].[H]O[H]>>CC(C)CC(=O)[O-].CC(C)(COP(=O)([O-])OP(=O)([O-])OC[C@H]1O[C@@H](N2C=NC3=C2N=CN=C3N)[C@H](O)[C@@H]1OP(=O)([O-])[O-])[C@@H](O)C(=O)NCCC(=O)NCCS.[H+]
Status: approved, chemically balanced.
Gene Ontology function: GO:0141126 short-chain fatty acyl-CoA hydrolase activity
Cross-references: MetaCyc RXN-21794
Specific form of: a short-chain fatty acyl-CoA + H2O = a short-chain fatty acid + CoA + H(+) (RHEA:68180)

Enzymes curated in Swiss-Prot (4 proteins, 4 organisms):
- Humulus lupulus (European hop): TE4, Acyl-coenzyme A thioesterase 4, mitochondrial (S4TF94; physiological direction left-to-right; experimental; PMID:23300257)
- Mus musculus (Mouse): Acot9, Acyl-coenzyme A thioesterase 9, mitochondrial (Q9R0X4; physiological direction left-to-right; experimental; PMID:23864032)
- Bos taurus (Bovine): ACOT9, Acyl-coenzyme A thioesterase 9, mitochondrial (Q3SWX2; physiological direction left-to-right; by similarity)
- Homo sapiens (Human): ACOT9, Acyl-coenzyme A thioesterase 9, mitochondrial (Q9Y305; physiological direction left-to-right; by similarity)

Literature: PMID:23300257
